# mvfR regulon

Organism: Pseudomonas aeruginosa PAO1
Source: Abasy Atlas

Activated targets (8):
- phnB (PA1002), anthranilate synthase component II: strong evidence
- phnA (PA1001), anthranilate synthase component I: strong evidence
- pqsD (PA0999), 3-oxoacyl-ACP synthase: strong evidence
- pqsE (PA1000), quinolone signal response protein: strong evidence
- pqsA (PA0996), coenzyme A ligase: strong evidence
- pqsB (PA0997), PqsB protein: strong evidence
- pqsC (PA0998), PqsC protein: strong evidence
- rhlI (PA3476), autoinducer synthesis protein RhlI: strong evidence

Repressed targets (1):
- mvfR (PA1003), transcriptional regulator MvfR: strong evidence

Targets with no stated sign (53):
- PA2874, hypothetical protein: strong evidence
- aruI (PA4977), hypothetical protein: strong evidence
- PA4112, sensor/response regulator hybrid protein: strong evidence
- PA4340, hypothetical protein: strong evidence
- PA0540, hypothetical protein: strong evidence
- eddB (PA3909), extracelullar DNA degradation protein EddB: strong evidence
- PA4676, carbonic anhydrase: strong evidence
- pchG (PA4224), pyochelin biosynthetic protein PchG: strong evidence
- PA1200, hypothetical protein: strong evidence
- PA3740, hypothetical protein: strong evidence
- pelC (PA3062), protein PelC: strong evidence
- PA4611, hypothetical protein: strong evidence
- PA3067, transcriptional regulator: strong evidence
- PA4987, transcriptional regulator: strong evidence
- PA0138, ABC transporter permease: strong evidence
- PA4735, hypothetical protein: strong evidence
- PA0851, hypothetical protein: strong evidence
- PA3759, aminotransferase: strong evidence
- PA0557, hypothetical protein: strong evidence
- PA4291, hypothetical protein: strong evidence
- sigX (PA1776), RNA polymerase sigma factor SigX: strong evidence
- lpdV (PA2250), dihydrolipoamide dehydrogenase: strong evidence
- PA0570, hypothetical protein: strong evidence
- PA0874, hypothetical protein: strong evidence
- femI (PA1912), ECF sigma factor FemI: strong evidence
- lysC (PA0904), aspartate kinase: strong evidence
- PA0157, resistance-nodulation-cell division (RND) efflux membrane fusion protein: strong evidence
- PA2864, hypothetical protein: strong evidence
- rlmF (PA3840), SAM-dependent methyltransferase: strong evidence
- amiC (PA3364), aliphatic amidase expression-regulating protein: strong evidence
- xcpT (PA3101), general secretion pathway protein G: strong evidence
- rhlR (PA3477), transcriptional regulator RhlR: strong evidence
- PA0643, hypothetical protein: strong evidence
- PA5543, hypothetical protein: strong evidence
- PA3375, ABC transporter ATP-binding protein: strong evidence
- PA0422, hypothetical protein: strong evidence
- pelB (PA3063), protein PelB: strong evidence
- PA5136, hypothetical protein: strong evidence
- amiR (PA3363), aliphatic amidase regulator: strong evidence
- PA4992, hypothetical protein: strong evidence
- PA3077, two-component response regulator: strong evidence
- PA5210, secretion pathway ATPase: strong evidence
- PA3592, hypothetical protein: strong evidence
- PA3214, hypothetical protein: strong evidence
- PA2004, hypothetical protein: strong evidence
- PA3313, hypothetical protein: strong evidence
- PA3761, N-acetyl-D-glucosamine phosphotransferase system transporter: strong evidence
- PA0802, hypothetical protein: strong evidence
- PA4289, transporter: strong evidence
- PA0883, acyl-CoA lyase subunit beta: strong evidence
- PA1295, hypothetical protein: strong evidence
- aguR (PA0294), transcriptional regulator AguR: strong evidence
- algU (PA0762), RNA polymerase sigma factor AlgU: strong evidence

Regulator gene: PA1003, transcriptional regulator MvfR
